SynGO synapse annotation of Homer2
GO-CAM causal activity model. Organism: Mus musculus.
Rationale: Homer 2 antibody strongly labeled the PSDs in the stratum radiatum of the CA1 area (Fig. 3) and the cerebral cortex. Experimental description: from M&M: "adult mice were deeply anesthetized with [..]"
Gene products: Homer2

Annotated activities:
1. activity of Homer2 [electron microscopy, immunodetection assay: PMID 24530450]
   occurs in: postsynaptic density (part of glutamatergic synapse (part of cerebral cortex)) [PMID 24530450]
2. activity of Homer2 [electron microscopy, immunodetection assay: PMID 24530450]
   occurs in: postsynaptic density (part of glutamatergic synapse (part of hippocampal formation)) [PMID 24530450]